ZXDC: innate immunity interactions
Curated in InnateDB. Organism: Homo sapiens.

ZXDC interacts with GFI1 (physical association). two hybrid, PMID 19506020